Reaction catalysed:
- L-asparaginyl-[hypoxia-inducible factor alpha subunit] + 2-oxoglutarate + O2 = (3S)-3-hydroxy-L-asparaginyl-[hypoxia-inducible factor alpha subunit] + succinate + CO2
Rhea reactions: L-asparaginyl-[hypoxia-inducible factor alpha subunit] + 2-oxoglutarate + O2 = (3S)-3-hydroxy-L-asparaginyl-[hypoxia-inducible factor alpha subunit] + succinate + CO2 (RHEA:54268)
Cofactors recorded on its proteins: Fe(2+) (3)

Swiss-Prot proteins (3 in 3 organisms):
- Danio rerio (Zebrafish) (Brachydanio rerio): hif1an (P59723)
- Homo sapiens (Human): HIF1AN (Q9NWT6)
- Mus musculus (Mouse): Hif1an (Q8BLR9)

This is EC 1.14.11.30, hypoxia-inducible factor-asparagine dioxygenase.
Other names: HIF hydroxylase
Class: Oxidoreductases (EC 1.-.-.-) > Acting on paired donors, with incorporation or reduction of molecular oxygen. The oxygen incorporated need not be derived from O2 (EC 1.14.-.-) > With 2-oxoglutarate as one donor, and incorporation of one atom each of oxygen into both donors (EC 1.14.11.-)
Comments:
- Contains iron, and requires ascorbate.
- Catalyzes hydroxylation of an asparagine in the C-terminal transcriptional activation domain of HIF-alpha, the alpha subunit of the transcriptional regulator HIF (hypoxia-inducible factor), which reduces its interaction with the transcriptional coactivator protein p300.
- The requirement of oxygen for the hydroxylation reaction enables animals to respond to hypoxia.
